kat8 (ZFIN:ZDB-GENE-030131-7510)
GO-CAM causal activity model. Organism: Danio rerio.

Annotated activities:
- kat8 acts causally upstream of or within primitive hemopoiesis [mutant phenotype: PMID 24240475]